# Fatty Acid Metabolism (SMP0002361, PW002460)

Organism: Saccharomyces cerevisiae
Category: Metabolite Pathway / Metabolic

## Reactions
1. Coenzyme A + Palmitic acid + Adenosine triphosphate => Adenosine monophosphate + Palmityl-CoA + Pyrophosphate; catalyst: Long-chain-fatty-acid--CoA ligase 4 (FAA4); EC 6.2.1.3; in Mitochondrial Outer Membrane
2. L-Carnitine + Palmityl-CoA <=> L-Palmitoylcarnitine + Coenzyme A; catalyst: Carnitine O-acetyltransferase, mitochondrial (CAT2), Carnitine O-palmitoyltransferase 1 (YAT2) in Mitochondrial Outer Membrane; EC 2.3.1.21; in Mitochondrial Inner Membrane
3. Transport: L-Palmitoylcarnitine [Cytoplasm] => L-Palmitoylcarnitine [Mitochondrial Matrix]
4. electron-transfer flavoprotein [Mitochondrial Inner Membrane] + Palmityl-CoA [Mitochondrial Inner Membrane] => (2E)-Hexadecenoyl-CoA [Mitochondrial Matrix] + Reduced electron-transfer flavoprotein [Mitochondrial Matrix]; catalyst: Very long-chain specific acyl-CoA dehydrogenase, mitochondrial in Mitochondrial Inner Membrane, Medium-chain specific acyl-CoA dehydrogenase, mitochondrial in Mitochondrial Matrix, Long-chain specific acyl-CoA dehydrogenase, mitochondrial in Mitochondrial Matrix; EC 1.3.8.9
5. 3-Hydroxyhexadecanoyl-CoA <=> (2E)-Hexadecenoyl-CoA + Water; catalyst: Enoyl-CoA hydratase, mitochondrial (EHD3); EC 4.2.1.17; in Mitochondrial Matrix
6. 3-Hydroxyhexadecanoyl-CoA + NAD <=> 3-Oxohexadecanoyl-CoA + NADH + Hydrogen Ion; catalyst: Trifunctional enzyme, mitochondrial (POT1); in Mitochondrial Matrix
7. Acetyl-CoA + Tetradecanoyl-CoA <=> Coenzyme A + 3-Oxohexadecanoyl-CoA; catalyst: Acetyl-CoA acyltransferase (POT1); EC 2.3.1.16; in Mitochondrial Matrix
8. 3-Hydroxyhexanoyl-CoA + NAD <=> 3-Oxohexanoyl-CoA + NADH + Hydrogen Ion; catalyst: Trifunctional enzyme, mitochondrial (POT1); in Mitochondrial Matrix
9. Acetyl-CoA + Butyryl-CoA => 3-Oxohexanoyl-CoA + Coenzyme A; catalyst: Acetyl-CoA acyltransferase (POT1); EC 2.3.1.16; in Mitochondrial Matrix
10. electron-transfer flavoprotein + Butyryl-CoA <=> Crotonoyl-CoA + Reduced electron-transfer flavoprotein; catalyst: Medium-chain specific acyl-CoA dehydrogenase, mitochondrial, Short/branched chain specific acyl-CoA dehydrogenase, mitochondrial, Long-chain specific acyl-CoA dehydrogenase, mitochondrial; EC 1.3.8.8; in Mitochondrial Matrix
11. 3-Hydroxybutyryl-CoA <=> Crotonoyl-CoA + Water; catalyst: Enoyl-CoA hydratase, mitochondrial (EHD3); EC 4.2.1.17; in Mitochondrial Matrix
12. 2 Acetyl-CoA <=> Acetoacetyl-CoA + Coenzyme A; catalyst: Acetyl-CoA acetyltransferase, mitochondrial (POT1); EC 2.3.1.9; in Mitochondrial Matrix
13. Glutaryl-CoA => Crotonoyl-CoA + Carbon dioxide; catalyst: Glutaryl-CoA dehydrogenase, mitochondrial; EC 1.3.8.6; in Mitochondrial Matrix
14. 3-Hydroxybutyryl-CoA + NAD <=> Acetoacetyl-CoA + NADH + Hydrogen Ion; catalyst: Trifunctional enzyme, mitochondrial (POT1); in Mitochondrial Matrix
15. Acetyl-CoA + Hexanoyl-CoA <=> Coenzyme A + 3-Oxooctanoyl-CoA; catalyst: Acetyl-CoA acyltransferase (POT1); EC 2.3.1.16; in Mitochondrial Matrix
16. Hexanoyl-CoA + electron-transfer flavoprotein => Reduced electron-transfer flavoprotein + (2E)-Hexenoyl-CoA; catalyst: Short/branched chain specific acyl-CoA dehydrogenase, mitochondrial, Medium-chain specific acyl-CoA dehydrogenase, mitochondrial, Long-chain specific acyl-CoA dehydrogenase, mitochondrial, Short-chain specific acyl-CoA dehydrogenase, mitochondrial; EC 1.3.8.8; in Mitochondrial Matrix
17. 3-Hydroxyhexanoyl-CoA <=> Water + (2E)-Hexenoyl-CoA; catalyst: Enoyl-CoA hydratase, mitochondrial (EHD3); EC 4.2.1.17; in Mitochondrial Matrix
18. Lauroyl-CoA + Acetyl-CoA => 3-Oxotetradecanoyl-CoA + Coenzyme A; catalyst: Acetyl-CoA acyltransferase (POT1); EC 2.3.1.16; in Mitochondrial Matrix
19. 3-Hydroxydodecanoyl-CoA + NAD <=> 3-Oxododecanoyl-CoA + NADH + Hydrogen Ion; catalyst: Trifunctional enzyme, mitochondrial (POT1); in Mitochondrial Matrix
20. Acetyl-CoA + Decanoyl-CoA => Coenzyme A + 3-Oxododecanoyl-CoA; catalyst: Acetyl-CoA acyltransferase (POT1); EC 2.3.1.16; in Mitochondrial Matrix
21. 3-Hydroxydecanoyl-CoA <=> (2E)-Decenoyl-CoA + Water; catalyst: Enoyl-CoA hydratase, mitochondrial (EHD3); EC 4.2.1.17; in Mitochondrial Matrix
22. NAD + 3-Hydroxydecanoyl-CoA <=> 3-Oxodecanoyl-CoA + NADH + Hydrogen Ion; catalyst: Trifunctional enzyme, mitochondrial (POT1); in Mitochondrial Matrix
23. Acetyl-CoA + Octanoyl-CoA <=> Coenzyme A + 3-Oxodecanoyl-CoA; catalyst: Acetyl-CoA acyltransferase (POT1); EC 2.3.1.16; in Mitochondrial Matrix
24. 3-Hydroxyoctanoyl-CoA <=> Water + (2E)-Octenoyl-CoA; catalyst: Enoyl-CoA hydratase, mitochondrial (EHD3); EC 4.2.1.17; in Mitochondrial Matrix
25. 3-Hydroxyoctanoyl-CoA + NAD <=> NADH + 3-Oxooctanoyl-CoA + Hydrogen Ion; catalyst: Trifunctional enzyme, mitochondrial (POT1); in Mitochondrial Matrix
26. 3-Hydroxytetradecanoyl-CoA <=> Water + (2E)-Tetradecenoyl-CoA; catalyst: Enoyl-CoA hydratase, mitochondrial (EHD3); EC 4.2.1.17; in Mitochondrial Matrix
27. 3-Hydroxytetradecanoyl-CoA + NAD <=> 3-Oxotetradecanoyl-CoA + NADH + Hydrogen Ion; catalyst: Trifunctional enzyme, mitochondrial (POT1); in Mitochondrial Matrix
28. electron-transfer flavoprotein + Decanoyl-CoA => (2E)-Decenoyl-CoA + Reduced electron-transfer flavoprotein; catalyst: Medium-chain specific acyl-CoA dehydrogenase, mitochondrial, Long-chain specific acyl-CoA dehydrogenase, mitochondrial; EC 1.3.8.8; in Mitochondrial Matrix
29. Octanoyl-CoA + electron-transfer flavoprotein => Reduced electron-transfer flavoprotein + (2E)-Octenoyl-CoA; catalyst: Medium-chain specific acyl-CoA dehydrogenase, mitochondrial, Long-chain specific acyl-CoA dehydrogenase, mitochondrial; EC 1.3.8.8; in Mitochondrial Matrix
30. Tetradecanoyl-CoA + electron-transfer flavoprotein => Reduced electron-transfer flavoprotein + (2E)-Tetradecenoyl-CoA; catalyst: Medium-chain specific acyl-CoA dehydrogenase, mitochondrial, Long-chain specific acyl-CoA dehydrogenase, mitochondrial; EC 1.3.8.8; in Mitochondrial Matrix
31. Lauroyl-CoA + electron-transfer flavoprotein => Reduced electron-transfer flavoprotein + (2E)-Tetradecenoyl-CoA; catalyst: Medium-chain specific acyl-CoA dehydrogenase, mitochondrial, Long-chain specific acyl-CoA dehydrogenase, mitochondrial; EC 1.3.8.8; in Mitochondrial Matrix
32. 3-Hydroxydodecanoyl-CoA => Water + (2E)-Tetradecenoyl-CoA; catalyst: Enoyl-CoA hydratase, mitochondrial (EHD3); EC 4.2.1.17; in Mitochondrial Matrix

## Linked pathways
Glycerolipid Metabolism (SMP0000039) via Palmitic acid; Fatty Acid Elongation in Mitochondria (SMP0000054) via Palmitic acid; Phospholipid Biosynthesis (SMP0000025) via Palmitic acid

## Proteins
Long-chain-fatty-acid--CoA ligase 4 (FAA4, P47912); Carnitine O-acetyltransferase YAT2 (YAT2, P40017); 3-ketoacyl-CoA thiolase, peroxisomal (POT1, P27796); 3-hydroxyisobutyryl-CoA hydrolase, mitochondrial (EHD3, P28817); Carnitine O-acetyltransferase, mitochondrial (CAT2, P32796)

## Metabolites
(2E)-Decenoyl-CoA; (2E)-Hexadecenoyl-CoA; (2E)-Hexenoyl-CoA; (2E)-Octenoyl-CoA; (2E)-Tetradecenoyl-CoA; 3-Hydroxybutyryl-CoA; 3-Hydroxydecanoyl-CoA; 3-Hydroxydodecanoyl-CoA; 3-Hydroxyhexadecanoyl-CoA; 3-Hydroxyhexanoyl-CoA; 3-Hydroxyoctanoyl-CoA; 3-Hydroxytetradecanoyl-CoA; 3-Oxodecanoyl-CoA; 3-Oxododecanoyl-CoA; 3-Oxohexadecanoyl-CoA; 3-Oxohexanoyl-CoA; 3-Oxooctanoyl-CoA; 3-Oxotetradecanoyl-CoA; Acetoacetyl-CoA; Acetyl-CoA; Adenosine monophosphate; Adenosine triphosphate; Butyryl-CoA; Carbon dioxide; Coenzyme A; Crotonoyl-CoA; Decanoyl-CoA; Glutaryl-CoA; Hexanoyl-CoA; Hydrogen Ion; L-Carnitine; L-Palmitoylcarnitine; Lauroyl-CoA; NAD; NADH; Octanoyl-CoA; Palmitic acid; Palmityl-CoA; Pyrophosphate; Reduced electron-transfer flavoprotein; Tetradecanoyl-CoA; Water; electron-transfer flavoprotein

## Summary
Fatty acids constitute a large energy source for the body. The cellular membrane is also made up of fatty acids. Fatty acid metabolism is also known as beta-oxidation. During metabolism, acetyl CoA is produced that can then enter the citric acid cycle. When ATP is needed, ATP may be generated by increasing fatty acid metabolism. Fatty acid metabolism is essentially the reverse reaction of fatty acid synthesis. .

## References
PMID 8420957, PMID 9169872, PMID 24374639, PMID 9169867, PMID 17322287, PMID 1715273, PMID 1872029, PMID 9169870, PMID 9169868, PMID 11329169, PMID 7962057